L-histidine biosynthesis in Nitrosopumilus maritimus (strain SCM1)

Class: Amino-acid biosynthesis

Sub-pathway: L-histidine from 5-phospho-alpha-D-ribose 1-diphosphate
Step 3 of 9: Phosphoribosyl-AMP cyclohydrolase, gene hisI (Nmar_1551), UniProt A9A5W9, EC 3.5.4.19
  1-(5-phospho-beta-D-ribosyl)-5'-AMP + H2O = 1-(5-phospho-beta-D-ribosyl)-5-[(5-phospho-beta-D-ribosylamino)methylideneamino]imidazole-4-carboxamide [RHEA:20049]
  Cofactors: Mg(2+), Zn(2+)
  Location: Cytoplasm
  Evidence for the pathway: by sequence model
Step 4 of 9: 1-(5-phosphoribosyl)-5-[(5-phosphoribosylamino)methylideneamino] imidazole-4-carboxamide isomerase, gene hisA (Nmar_1553), UniProt A9A5X1, EC 5.3.1.16
  1-(5-phospho-beta-D-ribosyl)-5-[(5-phospho-beta-D-ribosylamino)methylideneamino]imidazole-4-carboxamide = 5-[(5-phospho-1-deoxy-D-ribulos-1-ylimino)methylamino]-1-(5-phospho-beta-D-ribosyl)imidazole-4-carboxamide [RHEA:15469]
  Location: Cytoplasm
  Evidence for the pathway: by sequence model
Step 5 of 9: Imidazole glycerol phosphate synthase subunit HisF, gene hisF (Nmar_1552), UniProt A9A5X0, EC 4.3.2.10
  5-[(5-phospho-1-deoxy-D-ribulos-1-ylimino)methylamino]-1-(5-phospho-beta-D-ribosyl)imidazole-4-carboxamide + L-glutamine = D-erythro-1-(imidazol-4-yl)glycerol 3-phosphate + 5-amino-1-(5-phospho-beta-D-ribosyl)imidazole-4-carboxamide + L-glutamate + H(+) [RHEA:24793]
  Location: Cytoplasm
  Function: IGPS catalyzes the conversion of PRFAR and glutamine to IGP, AICAR and glutamate. The HisF subunit catalyzes the cyclization activity that produces IGP and AICAR from PRFAR using the ammonia provided by the HisH subunit.
  Evidence for the pathway: by sequence model
